Pathway: fatty acid beta-oxidation
Organism: Macaca fascicularis (Crab-eating macaque) (Cynomolgus monkey)

Class: Lipid metabolism

Member: Acetyl-CoA acetyltransferase, mitochondrial, gene ACAT1, UniProt Q8HXY6, EC 2.3.1.9
  2 acetyl-CoA <=> acetoacetyl-CoA + CoA [RHEA:21036]
  propanoyl-CoA + acetyl-CoA <=> 2-methyl-3-oxobutanoyl-CoA + CoA [RHEA:30719]
  Regulation: Activated by potassium ions, but not sodium ions.
  Location: Mitochondrion
  Evidence for the pathway: by similarity
Member: Carnitine O-palmitoyltransferase 2, mitochondrial, gene CPT2, UniProt Q60HG9, EC 2.3.1.21
  O-hexadecanoyl-(R)-carnitine + CoA => (R)-carnitine + hexadecanoyl-CoA [RHEA:12661]
  octanoyl-CoA + (R)-carnitine = O-octanoyl-(R)-carnitine + CoA [RHEA:17177]
  decanoyl-CoA + (R)-carnitine = O-decanoyl-(R)-carnitine + CoA [RHEA:44828]
  dodecanoyl-CoA + (R)-carnitine = O-dodecanoyl-R-carnitine + CoA [RHEA:40279]
  tetradecanoyl-CoA + (R)-carnitine = O-tetradecanoyl-(R)-carnitine + CoA [RHEA:44832]
  (R)-carnitine + octadecanoyl-CoA = O-octadecanoyl-(R)-carnitine + CoA [RHEA:44840]
  eicosanoyl-CoA + (R)-carnitine = O-eicosanoyl-(R)-carnitine + CoA [RHEA:44844]
  (9Z)-tetradecenoyl-CoA + (R)-carnitine = O-(9Z)-tetradecenoyl-(R)-carnitine + CoA [RHEA:44848]
  (5Z)-tetradecenoyl-CoA + (R)-carnitine = O-(5Z)-tetradecenoyl-(R)-carnitine + CoA [RHEA:44852]
  (R)-carnitine + (9Z)-octadecenoyl-CoA = O-(9Z)-octadecenoyl-(R)-carnitine + CoA [RHEA:44856]
  4,8-dimethylnonanoyl-CoA + (R)-carnitine = O-4,8-dimethylnonanoyl-(R)-carnitine + CoA [RHEA:44860]
  Location: Mitochondrion inner membrane; Peripheral membrane protein; Matrix side
  Evidence for the pathway: by similarity
Member: Trifunctional enzyme subunit beta, mitochondrial, gene HADHB, UniProt Q8HXX4, EC 2.3.1.16
  a 3-oxoacyl-CoA + CoA => an acyl-CoA + acetyl-CoA [RHEA:21564]
  a long-chain 3-oxo-fatty acyl-CoA + CoA => a long-chain fatty acyl-CoA + acetyl-CoA [RHEA:78899]
  a medium-chain 3-oxoacyl-CoA + CoA => a medium-chain fatty acyl-CoA + acetyl-CoA [RHEA:78903]
  3-oxoeicosanoyl-CoA + CoA => octadecanoyl-CoA + acetyl-CoA [RHEA:78599]
  3-oxooctadecanoyl-CoA + CoA => hexadecanoyl-CoA + acetyl-CoA [RHEA:35279]
  3-oxohexadecanoyl-CoA + CoA => tetradecanoyl-CoA + acetyl-CoA [RHEA:18161]
  3-oxotetradecanoyl-CoA + CoA => dodecanoyl-CoA + acetyl-CoA [RHEA:31091]
  3-oxododecanoyl-CoA + CoA => decanoyl-CoA + acetyl-CoA [RHEA:31183]
  3-oxodecanoyl-CoA + CoA => octanoyl-CoA + acetyl-CoA [RHEA:31087]
  3-oxooctanoyl-CoA + CoA => hexanoyl-CoA + acetyl-CoA [RHEA:31203]
  3-oxohexanoyl-CoA + CoA => butanoyl-CoA + acetyl-CoA [RHEA:31111]
  3-oxo-(11Z)-eicosenoyl-CoA + CoA => (9Z)-octadecenoyl-CoA + acetyl-CoA [RHEA:83099]
  3-oxo-(9Z-octadecenoyl)-CoA + CoA => (7Z)-hexadecenoyl-CoA + acetyl-CoA [RHEA:47400]
  3-oxo-(7Z-hexadecenoyl)-CoA + CoA => (5Z)-tetradecenoyl-CoA + acetyl-CoA [RHEA:47444]
  3-oxo-(5Z-tetradecenoyl)-CoA + CoA => (3Z)-dodecenoyl-CoA + acetyl-CoA [RHEA:47460]
  3-oxo-(11Z)-octadecenoyl-CoA + CoA => (9Z)-hexadecenoyl-CoA + acetyl-CoA [RHEA:83251]
  3-oxo-(9Z-hexadecenoyl)-CoA + CoA => (7Z)-tetradecenoyl-CoA + acetyl-CoA [RHEA:82935]
  3-oxo-(7Z)-tetradecenoyl-CoA + CoA => (5Z)-dodecenoyl-CoA + acetyl-CoA [RHEA:82943]
  3-oxo-(5Z)-dodecenoyl-CoA + CoA => (3Z)-decenoyl-CoA + acetyl-CoA [RHEA:83007]
  3-oxo-(6Z)-hexadecenoyl-CoA + CoA => (4Z)-tetradecenoyl-CoA + acetyl-CoA [RHEA:83135]
  3-oxo-(6Z)-octadecenoyl-CoA + CoA => (4Z)-hexadecenoyl-CoA + acetyl-CoA [RHEA:83219]
  3-oxo-(9Z)-eicosenoyl-CoA + CoA => (7Z)-octadecenoyl-CoA + acetyl-CoA [RHEA:83367]
  3-oxo-(7Z)-octadecenoyl-CoA + CoA => (5Z)-hexadecenoyl-CoA + acetyl-CoA [RHEA:83383]
  3-oxo-(5Z)-hexadecenoyl-CoA + CoA => (3Z)-tetradecenoyl-CoA + acetyl-CoA [RHEA:83399]
  3-oxo-(9Z,12Z)-octadecadienoyl-CoA + CoA => (7Z,10Z)-hexadecadienoyl-CoA + acetyl-CoA [RHEA:84447]
  3-oxo-(7Z,10Z)-hexadecadienoyl-CoA + CoA => (5Z,8Z)-tetradecadienoyl-CoA + acetyl-CoA [RHEA:84451]
  3-oxo-(8Z)-tetradecenoyl-CoA + CoA => (6Z)-dodecenoyl-CoA + acetyl-CoA [RHEA:84455]
  3-oxo-(6Z)-dodecenoyl-CoA + CoA => (4Z)-decenoyl-CoA(4-) + acetyl-CoA [RHEA:84459]
  3-oxo-(9Z,12Z,15Z)-octadecatrienoyl-CoA + CoA => (7Z,10Z,13Z)-hexadecatrienoyl-CoA + acetyl-CoA [RHEA:84695]
  3-oxo-(7Z,10Z,13Z)-hexadecatrienoyl-CoA + CoA => (5Z,8Z,11Z)-tetradecatrienoyl-CoA + acetyl-CoA [RHEA:84699]
  3-oxo-(8Z,11Z)-tetradecadienoyl-CoA + CoA => (6Z,9Z)-dodecadienoyl-CoA + acetyl-CoA [RHEA:84703]
  3-oxo-(6Z,9Z)-dodecadienoyl-CoA + CoA => (4Z,7Z)-decadienoyl-CoA + acetyl-CoA [RHEA:84707]
  3-oxo-(7Z)-decenoyl-CoA + CoA => (5Z)-octenoyl-CoA + acetyl-CoA [RHEA:84711]
  3-oxo-(6Z,9Z,12Z)-octadecatrienoyl-CoA + CoA => (4Z,7Z,10Z)-hexadecatrienoyl-CoA + acetyl-CoA [RHEA:84715]
  3-oxo-(6Z,9Z,12Z,15Z)-octadecatetraenoyl-CoA + CoA => (4Z,7Z,10Z,13Z)-hexadecatetraenoyl-CoA + acetyl-CoA [RHEA:84839]
  Location: Mitochondrion. Mitochondrion inner membrane. Mitochondrion outer membrane. Endoplasmic reticulum
  Function: Mitochondrial trifunctional enzyme catalyzes the last three of the four reactions of the mitochondrial beta-oxidation pathway. The mitochondrial beta-oxidation pathway is the major energy-producing process in tissues and is performed through cycles of four consecutive reactions. Each beta-oxidation cycle shortens the fatty acyl-CoA by two carbons, yielding one acetyl-CoA (for the citric acid cycle), one FADH(2), and one NADH (which donate electrons to the respiratory chain for ATP production). These cycles repeat until the chain is fully degraded to acetyl-CoA units. Among the enzymes involved in this pathway, the trifunctional protein, responsible for the hydration, dehydrogenation, and thiolysis steps, shows specificity for long-chain fatty acids, such as those from dietary and stored fats. Mitochondrial trifunctional enzyme is a heterotetrameric complex composed of two proteins, the trifunctional enzyme subunit alpha/HADHA carries the 2,3-enoyl-CoA hydratase and the 3-hydroxyacyl-CoA dehydrogenase activities while the trifunctional enzyme subunit beta/HADHB described here bears the 3-ketoacyl-CoA thiolase activity. These activities have been experimentally confirmed on a few substrates derived from beta-oxidation of long-chain saturated fatty acids such as palmitate (hexadecanoate) and laurate (dodecanoate). In addition, based on its established catalytic mechanism, and combined genetic interaction or mutant phenotype evidence, it is predicted to act also on other substrates, including long-chain unsaturated fatty acids such as oleate (9Z-octadecenoate), linoleate (9Z,12Z-octadecadienoate), linolenate (9Z,12Z,15Z-octadecatrienoate), and others.
  Evidence for the pathway: by similarity
